Protein: ARMC10 (armadillo repeat containing 10)
Species: Homo sapiens
Database: PhosphoSitePlus regulatory sites
Protein type: Endoplasmic reticulum; Membrane protein, integral
UniProt: Q8N2F6

Modified sites with a known effect (1):
- S45 phosphorylation: LGIRSSKsAGALEEG | function: activity, induced | process: autophagy, induced | note: regulates AMPK-mediated mitochondrial dynamics and fission | PMID 30631047
